MNXR171649: reaction in the MetaNetX namespace

Reaction: H(+) (MNXM1) + ADP (MNXM40333) + N-(3-O-phospho-D-erythrulosyl)-cadaverine (MNXM747755) = ATP (MNXM3) + N-(D-erythrulosyl)-cadaverine (MNXM747754)
Mass and charge balanced.

The same reaction in each source database:
- Rhea 61412: N-(D-erythrulosyl)-cadaverine + ATP = N-(3-O-phospho-D-erythrulosyl)-cadaverine + ADP + H(+)
